Mechanistic model for irradiation-dependent and GSK3Beta-related signaling in HNSCC cells: Activated and inactivated molecules are displayed in green and in red, respectively
Selective inhibition of EGFR downstream signaling reverses the irradiation-enhanced migration of HNSCC cells. Dominik Schuettler, et al. Am J Cancer Res. 2015;5(9):2660-2672. PMC4633896, Figure 6

A mechanistic model for irradiation-dependent and GSK3β-related signaling in HNSCC cells: Activated and inactivated molecules are displayed in green and in red, respectively. A: In non-irradiated HNSCC tumor cells, mTOR is phosphorylated at Ser2448, which stabilizes mTORC1 and leads to phosphorylation of p70S6 kinase. Activated p70S6 kinase phosphorylates Sin1 at Thr86 and Thr398, thus destabilizing mTORC2 with subsequent dissociation and de-phosphorylation of AKT at Ser473. Because inactivation of either AKT, ERK, or p38 MAPK is sufficient for reactivating GSK3β function, β-catenin and FAK were able to be phosphorylated. B: In contrast, radiation leads to a loss of mTOR phosphorylation at Ser2448 and of p70S6K at Thr389, resulting in dephosphorylation of Sin1 at its threonine residues. Dephosphorylated Sin1 stabilizes mTORC2, mediating AKT activation at Ser473. This AKT activation leads to phosphorylation of Sin1 at Ser385 via a feedback loop. The AKT pathway is (besides the ERK and p38 MAPK pathways) one of the three pathways that collectively mediate tumor cell migration via GSK3β inhibition.

Possible Homo sapiens genes, matched automatically to the figure's text: CTNNB1, GSK3B, RICTOR, MTOR, EIF4E
